# C1a-C1b:*-C5a:C1c-C1b; C1c-C1b:C5a-*:C1a+C1a-C1a+C1b; C5a-C5a:C1c+*-*+C1b:O5a+S2a-O5a+S2a
KEGG reaction class RC00464 (atom-type changes at the reaction centre, the different atoms and the matched atoms)

[Substrate-product pairs]
  Butanoyl-CoA / 2-Methylpropanoyl-CoA

[Reactions]
  2-Methylpropanoyl-CoA <=> Butanoyl-CoA (R01181)
